Mapping of differentially expressed genes (DEGs) associated with kojR expression to A
The Identification of a Target Gene of the Transcription Factor KojR and Elucidation of Its Role in Carbon Metabolism for Kojic Acid Biosynthesis in Aspergillus oryzae. Tomoka Mizutani, et al. J Fungi (Basel). 2024 Feb;10(2). PMC10890517, F4

Mapping of differentially expressed genes (DEGs) associated with kojR expression to A. oryzae carbon metabolic pathway. Red, DEG whose expression levels in A. oryzae RIB40 are higher than that in ΔkojR strain; blue, DEG with lower expression levels in A. oryzae RIB40 than that in ΔkojR strain. A metabolic map was created using the PathVisio software (Ver. 3.3.0) [25] based on the carbon metabolism (aor01200) and glycolysis/gluconeogenesis (aor00010) of A. oryzae in KEGG [24]
